A compound

Properties:
* Formula: C3H8NO5P. NH3
* Exact mass: 186.0406
* Mol weight: 186.1036

Classification:
* Pesticides > Pesticides > Herbicides > Organophosphorus herbicides

Name of this compound: Glyphosate-monoammonium
KEGG compound C18565

Cross-references:
* CAS: 40465-66-5
* PubChem: 124489239
* ChEBI: 81835
